# circadian clock protein KaiA
KEGG ortholog K08480
Symbol: kaiA

## Functional classification
  KEGG Orthology (KO) > Not Included in Pathway or Brite > Unclassified: signaling and cellular processes > Signaling proteins

## Genes in model organisms
  Synechocystis sp. PCC 6803: slr0756

## References
  Ishiura M et al. Expression of a gene cluster kaiABC as a circadian feedback process in cyanobacteria. Science 281:1519-23 (1998) PMID:9727980 [Synechocystis]
